Catecholamine metabolism
Organism: Homo sapiens
SIGNOR pathway: SIGNOR-CM

Catecholamines (Dopamine, Norepinephrine and Epinephrine) are monoamine neurotransmitters produced by the adrenal gland. Dopamine is the first catecholamine synthesized from DOPA. In turn, norepinephrine and epinephrine are derived from further metabolic modification of dopamine.

Causal relations, from stimulus to outcome:
- dopamine (small molecule) [extracellular] up-regulates the quantity of 3-methoxytyramine (small molecule) as its precursor.
  Evidence (NBK536726; Homo sapiens; brain): Dopamine is metabolized after reuptake into dopaminergic neurons or glial cells  dopamine is metabolized to 3-methoxytyramine by COMT, which is in turn converted to 3-methoxy-4-hydroxyacetaldehyde by MAO.
- dopamine (small molecule) [extracellular] up-regulates the quantity of 3,4-dihydroxyphenylacetaldehyde (small molecule) as its precursor.
  Evidence (NBK536726; Homo sapiens; brain): Dopamine is metabolized after reuptake into dopaminergic neurons or glial cells  It undergoes oxidative deamination, catalyzed by the enzyme monoamine oxidase (MAO) in the presence of flavin adenine dinucleotide (FAD), to produce reactive aldehyde 3,4-dihydroxyphenylacetaldehyde (DOPAL).
- dopamine (small molecule) [extracellular] up-regulates the quantity of noradrenaline (small molecule) as its precursor.
  Evidence (PMID 7961964; Mus musculus; brain): Dopamine beta-hydroxylase (DBH; EC 1.14.17.1) catalyzes the production of the neurotransmitter and hormone norepinephrine in the third step of the catecholamine biosynthesis pathway.
- DBH (Dopamine beta-hydroxylase) [extracellular] up-regulates the quantity of noradrenaline (small molecule) by chemical modification.
  Evidence (PMID 7961964; Mus musculus; brain): Dopamine beta-hydroxylase (DBH; EC 1.14.17.1) catalyzes the production of the neurotransmitter and hormone norepinephrine in the third step of the catecholamine biosynthesis pathway.
- L-tryptophan (small molecule) up-regulates the quantity of 5-hydroxy-L-tryptophan (small molecule) as its precursor.
  Evidence (PMID 31024440; Homo sapiens; brain): In serotonergic neurons Trp serves as the precursor for 5-HT. The 5-HT metabolic pathway is initiated by Trp being hydroxylated to the intermediate 5-hydroxytryptophan (5-HTP), which is subsequently decarboxylated to become 5-HT Thus, the rate limiting step in the biosynthesis of 5-HT is the hydroxylation of Trp which is catalyzed by the enzyme tryptophan hydroxylase (TPH) (Figure 1). This enzyme is specific for 5-HT producing cells, however, it is present in two different isoforms, TPH1 and TPH2 [reviewed in (22, 23)].
- phenylalanine (small molecule) up-regulates the quantity of tyrosine (small molecule) as its precursor.
  Evidence (NBK536726; Homo sapiens; brain): L-phenylalanine is converted into L-tyrosine in the liver, by the enzyme phenylalanine hydroxylase (PH) in the presence of oxygen, iron, and tetrahydrobiopterin as cofactors
- PAH (Phenylalanine-4-hydroxylase) up-regulates the quantity of tyrosine (small molecule) by chemical modification.
  Evidence (NBK536726; Homo sapiens; brain): L-phenylalanine is converted into L-tyrosine in the liver, by the enzyme phenylalanine hydroxylase (PH) in the presence of oxygen, iron, and tetrahydrobiopterin as cofactors
- TH (Tyrosine 3-monooxygenase) up-regulates the quantity of L-dopa (small molecule) by chemical modification.
  Evidence (NBK536726; Homo sapiens; brain): Tyrosine produced in the liver is then transported by an active transport mechanism into the dopaminergic neurons within the brain. This is followed by the conversion of L-tyrosine into L-DOPA through hydroxylation at the phenol ring by the enzyme tyrosine hydroxylase (TH).
- CYP2D6 (Cytochrome P450 2D6) up-regulates the quantity of dopamine (small molecule) [extracellular] by chemical modification.
  Evidence (NBK536726; Homo sapiens; brain): Under specific conditions, dopamine can also be synthesized by a minor pathway, in which L-tyrosine is converted into p-tyramine (mediated by AADC), with subsequent hydroxylation to dopamine by the enzyme CYP2D6 (Cytochrome P450 2D6) which is found in the substantia nigra of human brain
- PNMT (Phenylethanolamine N-methyltransferase) up-regulates the quantity of adrenaline (small molecule) by chemical modification.
  Evidence (PMID 7961964; Homo sapiens; brain): In the adrenal medulla NA (noradrenaline) is N-methylated by the enzyme phenylethanolamine N-methyl transferase (PNMT, EC 2.1.1.28) to form A (adrenaline).
- TPH1 (Tryptophan 5-hydroxylase 1) up-regulates the quantity of 5-hydroxy-L-tryptophan (small molecule) by chemical modification.
  Evidence (PMID 31024440; Homo sapiens; brain): In serotonergic neurons Trp serves as the precursor for 5-HT. The 5-HT metabolic pathway is initiated by Trp being hydroxylated to the intermediate 5-hydroxytryptophan (5-HTP), which is subsequently decarboxylated to become 5-HT Thus, the rate limiting step in the biosynthesis of 5-HT is the hydroxylation of Trp which is catalyzed by the enzyme tryptophan hydroxylase (TPH) (Figure 1). This enzyme is specific for 5-HT producing cells, however, it is present in two different isoforms, TPH1 and TPH2 [reviewed in (22, 23)].
- DDC (Aromatic-L-amino-acid decarboxylase) up-regulates the quantity of dopamine (small molecule) [extracellular] by chemical modification.
  Evidence (PMID 23940784; Danio rerio; brain): AADC is responsible for the decarboxylation step in the catecholamine and dopamine biosynthesis. Dopamine and serotonin can be synthesized by AADC from L-3,4-dihydroxyphenylalanine and 5-hydroxytryptophan, respectively [7]. A deficiency in AADC will lead to reduced biogenic monoamines, including dopamine, norepinephrine, epinephrine, and serotonin
- DDC up-regulates the quantity of serotonin (small molecule) by chemical modification.
  Evidence (PMID 23940784; Danio rerio; brain): AADC is responsible for the decarboxylation step in the catecholamine and dopamine biosynthesis. Dopamine and serotonin can be synthesized by AADC from L-3,4-dihydroxyphenylalanine and 5-hydroxytryptophan, respectively [7]. A deficiency in AADC will lead to reduced biogenic monoamines, including dopamine, norepinephrine, epinephrine, and serotonin
- DDC up-regulates the quantity of tyramine (small molecule) by chemical modification.
  Evidence (NBK536726; Homo sapiens; brain): Under specific conditions, dopamine can also be synthesized by a minor pathway, in which L-tyrosine is converted into p-tyramine (mediated by AADC), with subsequent hydroxylation to dopamine by the enzyme CYP2D6 (Cytochrome P450 2D6) which is found in the substantia nigra of human brain
- MAOA (Amine oxidase [flavin-containing] A) up-regulates the quantity of 3,4-dihydroxyphenylacetaldehyde (small molecule) by chemical modification.
  Evidence (NBK536726; Homo sapiens; brain): Dopamine is metabolized after reuptake into dopaminergic neurons or glial cells  It undergoes oxidative deamination, catalyzed by the enzyme monoamine oxidase (MAO) in the presence of flavin adenine dinucleotide (FAD), to produce reactive aldehyde 3,4-dihydroxyphenylacetaldehyde (DOPAL).
- COMT (Catechol O-methyltransferase) up-regulates the quantity of 3-methoxytyramine (small molecule) by chemical modification.
  Evidence (NBK536726; Homo sapiens; brain): Dopamine is metabolized after reuptake into dopaminergic neurons or glial cells  dopamine is metabolized to 3-methoxytyramine by COMT, which is in turn converted to 3-methoxy-4-hydroxyacetaldehyde by MAO.
- tyramine (small molecule) up-regulates the quantity of dopamine (small molecule) [extracellular] as its precursor.
  Evidence (NBK536726; Homo sapiens; brain): Under specific conditions, dopamine can also be synthesized by a minor pathway, in which L-tyrosine is converted into p-tyramine (mediated by AADC), with subsequent hydroxylation to dopamine by the enzyme CYP2D6 (Cytochrome P450 2D6) which is found in the substantia nigra of human brain
- L-dopa (small molecule) up-regulates the quantity of dopamine (small molecule) [extracellular] as its precursor.
  Evidence (NBK536726; Homo sapiens; brain): Subsequently, L-DOPA is converted into 3,4-dihydroxyphenethylamine (dopamine) through decarboxylation by the enzyme L-3,4-dihydroxyphenylalanine decarboxylase (DOPA decarboxylase) in the pre-synaptic terminal
- 3-methoxytyramine (small molecule) up-regulates the quantity of 3,4-dihydroxyphenylacetaldehyde (small molecule) as its precursor.
  Evidence (NBK536726; Homo sapiens; brain): Dopamine is metabolized after reuptake into dopaminergic neurons or glial cells  dopamine is metabolized to 3-methoxytyramine by COMT, which is in turn converted to 3-methoxy-4-hydroxyacetaldehyde by MAO.
- 5-hydroxy-L-tryptophan (small molecule) up-regulates the quantity of serotonin (small molecule) as its precursor.
  Evidence (PMID 31024440; Homo sapiens; brain): In serotonergic neurons Trp serves as the precursor for 5-HT. The 5-HT metabolic pathway is initiated by Trp being hydroxylated to the intermediate 5-hydroxytryptophan (5-HTP), which is subsequently decarboxylated to become 5-HT
- tyrosine (small molecule) up-regulates the quantity of tyramine (small molecule) as its precursor.
  Evidence (NBK536726; Homo sapiens; brain): Under specific conditions, dopamine can also be synthesized by a minor pathway, in which L-tyrosine is converted into p-tyramine (mediated by AADC), with subsequent hydroxylation to dopamine by the enzyme CYP2D6 (Cytochrome P450 2D6) which is found in the substantia nigra of human brain
- tyrosine (small molecule) up-regulates the quantity of L-dopa (small molecule) as its precursor.
  Evidence (NBK536726; Homo sapiens; brain): Tyrosine produced in the liver is then transported by an active transport mechanism into the dopaminergic neurons within the brain. This is followed by the conversion of L-tyrosine into L-DOPA through hydroxylation at the phenol ring by the enzyme tyrosine hydroxylase (TH).
- serotonin (small molecule) up-regulates the quantity of 3,4-dihydroxyphenylacetaldehyde (small molecule) as its precursor.
  Evidence (PMID 31024440; Homo sapiens; brain): Following release, 5-HT receptor activation and reuptake by 5-HT transporter (5-HTT), serotonin is degraded by MAO (monoamine oxidase) and ALDH (aldehyde dehydrogenase) into 5-hydroxyindole-3-acetic acid (5-HIAA).
- noradrenaline (small molecule) up-regulates the quantity of adrenaline (small molecule) as its precursor.
  Evidence (PMID 7961964; Homo sapiens; brain): In the adrenal medulla NA (noradrenaline) is N-methylated by the enzyme phenylethanolamine N-methyl transferase (PNMT, EC 2.1.1.28) to form A (adrenaline).

Genes: COMT, CYP2D6, DBH, DDC, MAOA, PAH, PNMT, TH, TPH1